Cab39 (MGI:MGI:107438)
GO-CAM causal activity model. Organism: Mus musculus.

Annotated activities:
- Cab39 has calcium ion binding [sequence similarity: PMID 8418809]
- Cab39 acts causally upstream of or within activation of protein kinase activity (occurs in testis) [direct assay: PMID 18854309]
Other statements:
- Cab39 (located in cytoplasm) [curator inference: PMID 18854309]